Regulon: GalR regulon
Organism: Lactobacillus salivarius subsp. salivarius UCC118
Source: RegPrecise 3
Regulator type: Transcription factor
Regulation mode: repressor
Size: 5 genes in 3 operons
Method: comparative genomics reconstruction; positions are relative to the first gene's start codon
Biological process: Galactosides utilization; Galactose utilization
Effector: Galactose
Regulator family: LacI
Regulator locus tag: LSL_0380
Regulog: GalR - Lactobacillaceae

Regulated operons:
Operon lacLM
  Site: AATATTTTAGTAAAAAGTA at -86 (score 5.5)
  lacLM (LSL_0376): Beta-galactosidase large subunit (EC 3.2.1.23) / Beta-galactosidase small subunit (EC 3.2.1.23)
Operon galK-galE-galT
  Sites: ATATTTTTAGTAAATTTTA at -101 (score 5.8); AAAAGTTTACTAAAAAGTA at -79 (score 5.5)
  galK (LSL_0381): Galactokinase (EC 2.7.1.6)
  galE (LSL_0382): UDP-glucose 4-epimerase (EC 5.1.3.2)
  galT (LSL_0383): Galactose-1-phosphate uridylyltransferase (EC 2.7.7.10)
Operon galR
  Site: TAAAATTTACTAAAAATAT at -89 (score 5.9)
  galR (LSL_0380): Galactose utilization transcriptional regulator GalR, LacI family
